MNXR116865: reaction in the MetaNetX namespace

Reaction: 11-hydroxydodecanoate + an oxidized flavin + H2O = dodecanoate + a reduced flavin + O2
Not balanced or not checked.
Compounds:
- 11-hydroxydodecanoate (MNXM22530; chebi:76628), C12H23O3, charge -1, SMILES CC(O)CCCCCCCCCC(=O)[O-]
- an oxidized flavin (MNXM729100; chebi:60531), C12H8N4O2*, charge -1, SMILES [*]N1C2=CC(C)=C(C)C=C2N=C2C(=O)[N-]C(=O)N=C21
- H2O (WATER; mnx:WATER), H2O, charge 0, SMILES [H]O[H]
- dodecanoate (MNXM402; chebi:18262), C12H23O2, charge -1, SMILES CCCCCCCCCCCC(=O)[O-]
- a reduced flavin (MNXM728238; chebi:62787), C12H11N4O2*, charge 0, SMILES [*]N1C2=CC(C)=C(C)C=C2NC2=C1NC(=O)NC2=O
- O2 (MNXM735438; chebi:15379), O2, charge 0, SMILES O=O
EC numbers: 1.14.14

The same reaction in each source database:
- MetaCyc RXN-11340: laurate + a reduced [NADPH-hemoprotein reductase] + dioxygen => 11-hydroxydodecanoate + an oxidized [NADPH-hemoprotein reductase] + H2O
